# O-Demethylpuromycin
KEGG compound C02864

## Properties
Formula: C21H27N7O5
Exact mass: 457.2074
Mol weight: 457.48

## Reactions
S-Adenosyl-L-methionine + O-Demethylpuromycin <=> S-Adenosyl-L-homocysteine + Puromycin (R03633, EC 2.1.1.38)

## Cross-references
PubChem: 5801
ChEBI: 17161
J-GLOBAL: J2.118.871I
